Reaction: N-acetyl-D-mannosamine N-acetylmannosaminohydrolase
KEGG reaction R02707

## Equation
N-Acetyl-D-mannosamine + UDP <=> UDP-N-acetyl-D-mannosamine + H2O

## Compounds
* H2O (C00001, H2O)
* UDP (C00015, C9H14N2O12P2)
* N-Acetyl-D-mannosamine (C00645, C8H15NO6)
* UDP-N-acetyl-D-mannosamine (C01170, C17H27N3O17P2)

## Substrate-product pairs
* UDP / UDP-N-acetyl-D-mannosamine (RC00005)
* N-Acetyl-D-mannosamine / UDP-N-acetyl-D-mannosamine (RC00078)

## Enzymes
* UDP-N-acetylglucosamine 2-epimerase (non-hydrolysing) (EC 5.1.3.14)
* (EC 3.2.1.-)

## Comment
* possibly intermediate (2-acetamido-D-glucal)
* also see R00414
